# Uncharacterized J domain-containing protein DjlC (djlC, b0649, UniProt P77359)

Organism: Escherichia coli K-12 MG1655
General function: positive regulation of ATPase activity

## Gene Ontology
Function: ATPase activator activity; positive regulation of ATPase activity